HIC1: pathway-derived functional interactions
Reactome functional interaction network. Organism: Homo sapiens.

- HIC1 is acted on by [catalysis] PIAS1, PIAS2.
- HIC1 is acted on by [expression control] CTCF, RAD21, ZEB1.
- HIC1 is functionally linked, without direction, to [shared input] SUMO1, UBE2I.